MNXR119423: reaction in the MetaNetX namespace

Reaction: S-adenosyl-L-homocysteine (MNXM1102167) + H(+) (MNXM1) + salvigenin (MNXM81447) = S-adenosyl-L-methionine (MNXM1363767) + cirsimaritin (MNXM39145)
Mass and charge balanced.
Compounds:
- S-adenosyl-L-homocysteine (MNXM1102167; chebi:57856), C14H20N6O5S, charge 0, SMILES NC1=NC=NC2=C1N=CN2[C@@H]1O[C@H](CSCC[C@H]([NH3+])C(=O)[O-])[C@@H](O)[C@H]1O
- H(+) (MNXM1; mnx:PROTON), H, charge 1, SMILES [H+]
- salvigenin (MNXM81447; chebi:192703), C18H16O6, charge 0, SMILES COC1=CC=C(C2=CC(=O)C3=C(C=C(OC)C(OC)=C3O)O2)C=C1
- S-adenosyl-L-methionine (MNXM1363767; chebi:59789), C15H23N6O5S, charge 1, SMILES C[S+](CC[C@H]([NH3+])C(=O)[O-])C[C@H]1O[C@@H](N2C=NC3=C2N=CN=C3N)[C@H](O)[C@@H]1O
- cirsimaritin (MNXM39145; chebi:81337), C17H14O6, charge 0, SMILES COC1=C(OC)C(O)=C2C(=O)C=C(C3=CC=C(O)C=C3)OC2=C1
EC numbers: 2.1.1

The same reaction in each source database:
- MetaCyc RXN-15530: S-adenosyl-L-methionine + cirsimaritin => salvigenin + S-adenosyl-L-homocysteine + H+
- Rhea 73251: cirsimaritin + S-adenosyl-L-methionine = salvigenin + S-adenosyl-L-homocysteine + H(+)
- ModelSEED rxn43394: S-Adenosyl-L-methionine + Scrophulein = S-Adenosyl-homocysteine + H+ + 4H-1-Bbenzopyran-4-one, 5-hydroxy-6,7-dimethoxy-2-(4-methoxyphenyl)-
